Organism: Bos taurus
Type: enzyme
EC: 4.2.1.1
General function: Inorganic ion transport and metabolism
Specific function: Reversible hydration of carbon dioxide. Its role in saliva is unknown.

Associated metabolites:
Zinc

Protein: Carbonic anhydrase 6 (gene CA6, UniProt P18915, BMDBP01044)